Reaction: ambiguine H + diphosphate = dimethylallyl diphosphate + H(+) + hapalindole U
Mass and charge balanced.

The same reaction in each source database:
- Rhea: hapalindole U + dimethylallyl diphosphate + H(+) = ambiguine H + diphosphate

Names: hapalindole G dimethylallyltransferase
EC numbers: 2.5.1.159 (hapalindole G dimethylallyltransferase)
Source identifiers: Rhea 79231
MetaNetX MNXR202989
